EC 2.7.1.11: 6-phosphofructokinase (BRENDA) (part 10 of 15)
Reaction: ATP + D-fructose 6-phosphate = ADP + D-fructose 1,6-bisphosphate

Localisation:
- subcellular distribution; Tetrahymena pyriformis [Royt 1981]
- acrosome; Sus scrofa [Kamp 2007]
- chloroplast; Spinacia oleracea, Arabidopsis thaliana [Hausler 1989a, Winkler 2007, Mustroph 2007]
- chloroplast (exclusively); Dunaliella marina [Kombrink 1982]
- chloroplast (possibly located in chloroplast); Auxenochlorella pyrenoidosa [Kelly 1985]
- cytosol; Gallus gallus, Lactiplantibacillus plantarum, Mus musculus, Thermus thermophilus, Escherichia coli, Homo sapiens, Rattus norvegicus, Saccharomyces cerevisiae, Bos taurus, Oryctolagus cuniculus, Neurospora crassa, Ovis aries, Pisum sativum, Zea mays, Klebsiella aerogenes, Dictyostelium discoideum, Lacticaseibacillus casei, Clostridium pasteurianum, Daucus carota, Glutamicibacter nicotianae, Fasciola hepatica, Arthrobacter crystallopoietes, Brassica oleracea var. gemmifera, Spinacia oleracea, Bacillus sp. (in: Bacteria), Bacillus licheniformis, Arabidopsis thaliana [Bloxham 1973, Hausler 1989b, Marschke 1982, Mustroph 2007, Jenkins 2011]
- cytosol (cytosolic and plastidic isoenzyme); Cucumis sativus, Ricinus communis, Spinacia oleracea [Botha 1988, Knowles 1990, Cawood 1988b, Garland 1980, Hausler 1989a]
- flagellum; Sus scrofa [Kamp 2007]
- glycosome; Trypanosoma brucei [Nwagwu 1985, Cronin 1985]
- membrane; Tetrahymena pyriformis [Royt 1981]
- plastid; Cucumis sativus, Ricinus communis, Monoraphidium minutum [Botha 1988, Cawood 1988b, Garland 1980, Botha 1990]
- plastid (chloroplasts); Auxenochlorella pyrenoidosa, Ricinus communis, Spinacia oleracea, Dunaliella marina [Kelly 1985, Knowles 1990, Hausler 1989a, Kombrink 1982]
- plastid (leukoplasts); Ricinus communis [Knowles 1990]

Source tissue:
- adipose tissue; Rattus norvegicus [Bloxham 1973]
- adult; Teladorsagia circumcincta [Walker 2012]
- blood platelet; Homo sapiens [Kloos 2015, Webb 2015]
- brain; Homo sapiens, Rattus norvegicus, Ovis aries [Bloxham 1973, Kamemoto 1986, Kamemoto 1987]
- brain (M-type, i.e. muscle-type, C-type, i.e. fibroplast-type, and L-type, i.e. liver-type, PFK isoforms); Rattus norvegicus [Yaney 1995]
- brain (expression of phosphofructokinase-M, -L, and -P); Canis lupus familiaris [Kanai 2019c]
- brain (low expression); Mus musculus [Richard 2007]
- brain (strong expression of PFK-L); Gallus gallus [Seki 2006]
- C6 glioma cell; Rattus norvegicus [Ismail 2017]
- dental pulp (incisor); Rattus norvegicus [Ozawa 1985]
- Ehrlich ascites carcinoma cell; Mus musculus [Bloxham 1973, Ui 1982]
- Ehrlich ascites carcinoma cell (L- and C-type PFK isoenzymes, to a lesser amount M-type PFK); Mus musculus [Sanchez-Martinez 1997]
- endosperm; Triticum aestivum, Ricinus communis [Mahajan 1992, Knowles 1990]
- epimastigote; Trypanosoma cruzi [Aguilar 1986]
- erythrocyte; Homo sapiens, Oryctolagus cuniculus, Mus musculus [Bloxham 1973, Starling 1982, Layzer 1975, Garcia 2009, Bhise 2020]
- erythrocyte (insulin induces a detachment of the enzyme from the erythrocyte membrane, thereby activating the enzyme); Homo sapiens [Zancan 2005b]
- erythrocyte (insulin may increase the glucose consumption in human erythrocytes, through a mechanism involving Ca2+ influx, calmodulin and the detachment of 6-phosphofructose-1-kinase from the erythrocyte membrane); Homo sapiens [Zancan 2005a]
- fruit; Solanum lycopersicum, Musa acuminata [Isaac 1986, Surendranathan 1990]
- fruit (ripened fruit); Musa acuminata [Turner 2003]
- heart; Bos taurus, Oryctolagus cuniculus, Ovis aries [Bloxham 1973, Massey 1975]
- heart (low expression); Mus musculus [Richard 2007]
- HeLa cell (phosphofructokinase-P is overexpressed in diverse types of cancer including HeLa cells); Homo sapiens [Cardim Pires 2017]
- Hep-G2 cell; Homo sapiens [Xie 2003]
- kidney; Oryctolagus cuniculus [Massey 1975]
- kidney (cortex); Oryctolagus cuniculus [Bloxham 1973]
- kidney (the kidney has higher specific activity of PFK-1 and FBP-1 than the liver. Phosphofructokinase-1 in the canine kidney comprises all three subunits (PFK-M, PFK-L, and PFK-P)); Canis lupus familiaris [Kanai 2019b]
- larva; Lymantria dispar, Teladorsagia circumcincta [Valaitis 1992, Walker 2012]
- leaf; Brassica oleracea var. gemmifera, Solanum tuberosum, Solanum acaule, Solanum commersonii, Solanum megistacrolobum, Ricinus communis, Spinacia oleracea [Bloxham 1973, Kruger 1988, Knowles 1990, Winkler 2007]
- lens (calf); Bos taurus [Bloxham 1973]
- leukocyte; Homo sapiens [Bloxham 1973]
- leukocyte (polymorphonuclear leukocytes, predominance of L-type PFK); Homo sapiens [Durante 1995]
- liver; Gallus gallus, Homo sapiens, Oryctolagus cuniculus, Cyprinus carpio, Anguilla anguilla, Camelus dromedarius, Sus scrofa, Capra hircus, Sparus aurata [Bloxham 1973, Nagashima 1989, Khoja 1987, Kemp 1975a, McCune 1989, Massey 1975, Zhao 1996, Mediavilla 2008]
- liver (expressed mainly phosphofructokinase-L); Canis lupus familiaris [Kanai 2019c]
- liver (mRNA detected at very low level); Gallus gallus [Seki 2006]
- liver (the kidney has higher specific activity of PFK-1 and FBP-1 than the liver. Of the three different subunits (PFK-M, PFK-L, and PFK-P) the phosphofructokinase-1 in canine liver mainly comprised PFK-L); Canis lupus familiaris [Kanai 2019b]
- mammary gland; Mus musculus, Rattus norvegicus [Sanchez-Martinez 1997]
- mammary gland (lactating mammary gland); Rattus norvegicus [Hagopian 1997]
- muscle; Homo sapiens, Rattus norvegicus, Bos taurus, Oryctolagus cuniculus, Ovis aries, Jaculus orientalis, Xenopus laevis, Gadus morhua, Ascaris suum, Bombus atratus, Apis mellifera, Oncorhynchus mykiss, Rana temporaria, Trachemys scripta, Austromegabalanus psittacus, Mus musculus, Dictyostelium discoideum [Bloxham 1973, El Hachimi 1992, Tellam 1981, Leaver 1981, Starling 1982, Hofer 1982, Leite 1988, Wegener 1986, Harris 1982, Kemp 1975b, Carpenter 1987, Kasten 1983, Su 1992, Krause 1990, Brooks 1990, Brooks 1988, Beinhauer 1987, Simpfendoerfer 2006, Richard 2007, Russell 2008, Russell 2009, Garcia 2009, Brueser 2012a, Martinez-Costa 2012, Jenkins 2011]
- muscle; further papers [Brueser 2012b, Russell 2010, Kloos 2014, Malina 2014]
- mycelium; Neurospora crassa, Aspergillus niger [Bloxham 1973, Habison 1983, Mesojednik 2005]
- neural stem cell; Mus musculus [Zhang 2016]
- pancreatic beta cell line; Rattus norvegicus [Ma 1996]
- pancreatic beta cell line (INS-1 cells, M-type, i.e. muscle-type, C-type, i.e. fibroplast-type, and perhaps lesser amounts of L-type, i.e. liver-type, PFK isoforms); Rattus norvegicus [Yaney 1995]
- pancreatic islet; Rattus norvegicus [Ma 1996]
- pancreatic islet (M-type, i.e. muscle-type, C-type, i.e. fibroplast-type, and perhaps lesser amounts of L-type, i.e. liver-type, PFK isoforms); Rattus norvegicus [Yaney 1995]
- parotid gland; Bos taurus [Fukushima 1992]
- platelet; Homo sapiens [Bloxham 1973]
- pulp; Citrus x paradisi [Van Praag 1999]
- root; Daucus carota [Bloxham 1973, Wong 1987]
- seed; Pisum sativum, Daucus carota [Bloxham 1973]
- seed (dry); Vigna mungo [Ashihara 1984]
- seed (germinating); Cucumis sativus, Vigna mungo, Ricinus communis [Botha 1988, Ashihara 1984, Cawood 1988b, Garland 1980]
- skeletal muscle; Oryctolagus cuniculus, Sparus aurata, Mus musculus, Canis lupus familiaris [Zancan 2007, Mediavilla 2007, Marinho-Carvalho 2006, Marinho-Carvalho 2009, Brueser 2012a, Banaszak 2011, Coelho 2013, Kanai 2019a]
- skeletal muscle (expresses only phosphofructokinase-M); Canis lupus familiaris [Kanai 2019c]
- skeletal muscle (only M-type, i.e. muscle-type PFK isoenzyme); Rattus norvegicus [Yaney 1995]
- skeletal muscle (strong expression of PFK-L. Two types of phosphofructokinase-1 (PFK-L and PFK-M) differentially regulate the glycolytic pathway in insulin-stimulated chicken skeletal muscle); Gallus gallus [Seki 2006]
- skeletal muscle (two types of phosphofructokinase-1 (PFK-L and PFK-M) differentially regulate the glycolytic pathway in insulin-stimulated chicken skeletal muscle); Gallus gallus [Seki 2006]
- skeletal muscle (white skeletal muscle); Oncorhynchus mykiss [Su 1992]
- small intestine mucosa; Rattus norvegicus [Khoja 1983]
- sperm (PFKMS is anchored in the principal piece of the sperm flagellum); Mus musculus [Nakamura 2010]
- spermatozoon (PFK shows no tight binding to sperm structures. It can readily be extracted from ejaculated boar spermatozoa by sonication. PFK is localized in the mid-piece and principal piece of the flagellum as well as in the acrosomal area at the top of the head and in the cytoplasmic droplets released from the mid-piece after ejaculation); Sus scrofa [Kamp 2007]
- spermatozoon (localized in the mid-piece and principal piece of the flagellum as well as in the acrosomal area at the top of the head and in the cytoplasmic droplets released from the mid-piece after ejaculation); Sus scrofa [Kamp 2007]
- submandibular gland; Rattus norvegicus [Nicolau 2000]
- testis; Mus musculus [Nakamura 2010]
- thyroid gland; Homo sapiens [Bloxham 1973]
- tuber; Solanum tuberosum, Solanum commersonii [Kruger 1988]
- white muscle; Oncorhynchus mykiss [Su 1995a, Su 1995b]

Post-translational modification:
- phosphoprotein (in Aspergillus niger cells spontaneous posttranslational modification of 6-phosphofructo-1-kinase occurs in a two step process. The native enzyme (85 kDa) is first cleaved to an inactive fragment (49 kDa) that regains its activity after phosphorylation of the protein, the shorter fragment exhibits changed kinetics, such as resistance to citrate inhibition); Aspergillus niger [Capuder 2009]
- phosphoprotein (insulin increases phosphorylation of human erythrocyte enzyme); Homo sapiens [Zancan 2005b]
- phosphoprotein (phosphorylation of PFKM may exert a major role during starvation in fish muscle); Sparus aurata [Mediavilla 2007]
- phosphoprotein (the enzyme is regulated by phosphorylation); Austromegabalanus psittacus [Simpfendoerfer 2006]
- proteolytic modification (spontaneous posttranslational modification of PFK1 leads to significant changes in allosteric regulation of the enzyme activity); Aspergillus niger [Mesojednik 2005]
- proteolytic modification (the 49000 Da fragment is formed from the 85000 Da native enzyme by posttranslational modification. The native 85000 Da enzyme is moderately inhibited by citrate, the 49000 Da shorter fragment of PFK1 proves to be completely resistant to inhibition by citrate); Aspergillus niger [Mlakar 2006]
- side-chain modification; Fasciola hepatica [Kamemoto 1987]
- side-chain modification (2 putative cAMP-dependent protein kinase phosphorylation sites at Ser 293 and Ser 559); Dictyostelium discoideum [Jagannatha Rao 1999]
- side-chain modification (4.2 mol phosphate/mol of enzyme in rats treated with 3 doses of isoproterenol, 3 mol phosphate/mol enzyme after dephosphorylation, presence of phosphate groups influences the kinetic properties of PFK-1); Rattus norvegicus [Nicolau 2000]
- side-chain modification (in vitro phosphorylation of PFK fragment containing a cAMP-dependent protein kinase consensus site); Oryctolagus cuniculus [Zhao 1996]
- side-chain modification (in vitro phosphorylation with cAMP-dependent protein kinase, 0.1-0.2 mol phosphate/mol of protomer, phosphorylation increases activity of PFK and reduces sensitivity to ATP inhibition); Fasciola hepatica [Kamemoto 1986]
- side-chain modification (purified PFK contains 7-9 covalently bound phosphate groups per tetramer); Ascaris suum [Harris 1982]

References:
[Bloxham 1973] Bloxham, D.P.; Lardy, H.A. Phosphofructokinase (1973), The Enzymes, 3rd Ed. (Boyer, P. D. , ed. ), 8, 239-278.
[Mahajan 1992] Mahajan, R.; Singh, R. Properties of ATP-dependent phosphofructokinase from endosperm of developing wheat (Triticum aestivum L.) grains (1992), J. Plant Biochem. Biotechnol., 1, 45-48.
[Valaitis 1992] Valaitis, A.P.; Kemp, R.G. Molecular characterization of 6-phosphofructo-1-kinase purified from Lymantria dispar (1992), Insect Biochem. Mol. Biol., 22, 481-489.
[El Hachimi 1992] El Hachimi, Z.; Tihane, H.; Boissonnet, G.; Benjouad, A.; Desmadril, M.; Yon, J.M. Comparison of muscle phosphofructokinase from euthermic and hibernating Jaculus orientalis: Purification and determination of the quaternary structure (1992), Comp. Biochem. Physiol. B, 102, 507-513.
[Fukushima 1992] Fukushima, E.; Sugiya, H. Purification and characterization of phosphofructokinase in bovine parotid gland (1992), Int. J. Biochem., 24, 1307-1314.
[Nagashima 1989] Nagashima, K.; Nakagawa, T.; Nagayama, F. Properties of phosphofructokinase from carp, eel and rainbow trout liver (1989), Nippon Suisan Gakkaishi, 55, 897-903.
[Botha 1988] Botha, F.C.; Cawood, M.C.; Small, J.G.C. Kinetic properties of the ATP-dependent phosphofructokinase isoenzymes from cucumber seeds (1988), Plant Cell Physiol., 29, 415-421.
[Khoja 1987] Khoja, S.M.; Rizk, A.M.; Abulgasim, A.O. The purification, characterization and regulatory properties of liver phosphofructokinase in the Arabian one-humped camel (Camelus dromedarius) (1987), Comp. Biochem. Physiol. B, 87, 335-340.
[Aguilar 1986] Aguilar, Z.; Urbina, J.A. The phosphofructokinase of Trypanosoma (Schizotrypanum) cruzi: purification and kinetic mechanism (1986), Mol. Biochem. Parasitol., 21, 103-111.
[Ozawa 1985] Ozawa, K. Purification and kinetic properties of phosphofructokinase from dental pulps of rat incisors (1985), Arch. Oral Biol., 30, 577-582.
[Kelly 1985] Kelly, G.J.; Mukherjee, U.; Holtum, J.A.M.; Latzko, E. Purification, kinetics and regulatory properties of phosphofructokinase from Chlorella pyrenoidosa (1985), Plant Cell Physiol., 26, 301-307.
[Tellam 1981] Tellam, R.; Freiden, C. The purification and properties of frog skeletal muscle phosphofructokinase (1981), Comp. Biochem. Physiol. B, 69, 517-522.
[Leaver 1981] Leaver, J.; Burt, J.R. Purification and properties of phosphofructokinase from cod (Gadhus morhu) muscle (1981), Comp. Biochem. Physiol. B, 69, 127-132.
[Isaac 1986] Isaac, J.E.; Rhodes, M.J.C. Phosphofructokinase from Lycopersicon esculentum fruits-I. Kinetic properties in relation to its substrates (1986), Phytochemistry, 25, 339-343.
[Ashihara 1984] Ashihara, H.; Stupavska, S. Comparison of activities and properties of pyrophosphate- and adenosine triphosphate-dependent phosphofructokinases of black gram (Phaseolus mungo) seeds (1984), J. Plant Physiol., 116, 241-252.
[Kruger 1988] Kruger, N.J.; Hammond, J.B.W.; Burrell, M.M. Molecular characterization of four forms of phosphofructokinase purified from potato tuber (1988), Arch. Biochem. Biophys., 267, 690-700.
[Knowles 1990] Knowles, V.L.; Greyson, M.F.; Dennis, D.T. Characterization of ATP-dependnet fructose 6-phosphate 1-phosphotransferase isozymes from leaf and endosperm tissues of Ricinus communis (1990), Plant Physiol., 92, 155-159.
[Wong 1987] Wong, J.H.; Yee, B.C.; Buchanan, B.B. A novel type of phosphofructokinase from plants (1987), J. Biol. Chem., 262, 3185-3191.
[Surendranathan 1990] Surendranathan, K.K.; Iyer, M.G.; Nair, P.M. Characterization of a monomeric phosphofructokinase from banana-role of magnesium on its regulation (1990), Plant Sci., 72, 27-35.
[Cawood 1988b] Cawood, M.E.; Botha, F.C.; Small, J.G.C. Properties of the phosphofructokinase isoenzymes from germinating cucumber seeds (1988), J. Plant Physiol., 132, 204-209.
[Garland 1980] Garland, W.J.; Dennis, D.T. Plastid and cytosolic phosphofructokinase from the developing endosperm of Ricinus communis. I. Separation, purification, and initial characterization of the isozymes (1980), Arch. Biochem. Biophys., 204, 302-309.
[Hausler 1989a] Hausler, R.E.; Holtum, J.A.M.; Latzko, E. Cytosolic phosphofructokinase from spinach leaves: 1. Purification and regulation by magnesium and phosphate (1989), Plant Physiol., 90, 1498-1505.
[Hausler 1989b] Hausler, R.E.; Holtum, J.A.M.; Latzko, E. Cytosolic phosphofructokinase from spinach leaves: 2. The roles of magnesium and ATP (1989), Plant Physiol., 90, 1506-1512.
[Kombrink 1982] Kombrink, E.; Wober, G. Chloroplast phosphofructokinase in the green alga, Dunaliella marina: partial purification and kinetic and regulatory properties (1982), Arch. Biochem. Biophys., 213, 602-619.
[Botha 1990] Botha, F.C.; Turpin, D.H. Molecular, kinetic, and immunological properties of the 6-phosphofructokinase from the green alga Selenastrum minutum (1990), Plant Physiol., 93, 871-879.
[Royt 1981] Royt, P.W. Partial characterization and inactivation of membrane-bound phosphofructokinase from Tetrahymena pyriformis (1981), Biochim. Biophys. Acta, 657, 138-152.
[Nwagwu 1985] Nwagwu, M.; Grab, D.J.; Yoi, O.M.; Hirumi, H.; Watanabe, M. Phosphofructokinase of Trypanosoma brucei: purification and properties (1985), Biochem. Soc. Trans., 13, 890-891.
[Cronin 1985] Cronin, C.N.; Tipton, K.F. Purification and regulatory properties of phosphofructokinase from Trypanosoma (Trypanozoon) brucei brucei (1985), Biochem. J., 227, 113-124.
[Starling 1982] Starling, J.A.; Allen, B.L.; Kaeini, M.R.; Payne, D.M.; Blytt, H.J.; Hofer, H.W.; Harris, B.G. Phosphofructokinase from Ascaris suum. Purification and properties (1982), J. Biol. Chem., 257, 3795-3800.
[Hofer 1982] Hofer, H.W.; Allen, B.L.; Kaeini, M.R.; Pette, D.; Harris, B.G. Phosphofructokinase from Ascaris suum. Regulatory kinetic studies and activity near physiological conditions (1982), J. Biol. Chem., 257, 3801-3806.
[Kamemoto 1986] Kamemoto, E.S.; Mansour, T.E. Phosphofructokinase in the liver fluke Fasciola hepatica. Purification and kinetic changes by phosphorylation (1986), J. Biol. Chem., 261, 4346-4351.
[Kamemoto 1987] Kamemoto, E.S.; Iltzsch, M.H.; Lan, L.; Mansour, T.E. Phosphofructokinase from Fasciola hepatica: activation by phosphorylation and other regulatory properties distinct from the mammalian enzyme (1987), Arch. Biochem. Biophys., 258, 101-111.
[Leite 1988] Leite, A.; Neto, J.A.; Leyton, J.F.; Crivellaro, O.; El-Dorry, H.A. Phosphofructokinase from bumblebee flight muscle. Molecular and catalytic properties and role of the enzyme in regulation of the fructose 6-phosphate/fructose 1,6-bisphosphate cycle (1988), J. Biol. Chem., 263, 17527-17533.
[Wegener 1986] Wegener, G.; Schmidt, H.; Leech, A.R.; Newsholme, E.A. Antagonistic effects of hexose 1,6-bisphosphates and fructose 2,6-bisphosphate on the activity of 6-phosphofructokinase purified from honey-bee flight muscle (1986), Biochem. J., 236, 925-928.
[Ui 1982] Ui, M.; Sumi, T. Phosphofructokinase from Ehrlich ascites tumor (1982), Methods Enzymol., 90, 35-38.
[Harris 1982] Harris, b.G.; Starling, J.A.; Hofer, H.W. Phosphofructokinase from Ascaris suum muscle (1982), Methods Enzymol., 90, 44-49.
[Marschke 1982] Marschke, C.K.; Bernlohr, R.W. Phosphofructokinase from Bacillus licheniformis (1982), Methods Enzymol., 90, 70-77.
[Kemp 1975a] Kemp, R.G. Phosphofructokinase from rabbit liver (1975), Methods Enzymol., 42C, 67-71.
[Kemp 1975b] Kemp, R.G. Phosphofructokinase from yeast (1975), Methods Enzymol., 42C, 71-77.
[Carpenter 1987] Carpenter, J.F.; Crowe, L.M.; Crowe, J.H. Stabilization of phosphofructokinase with sugars during freeze-drying: characterization of enhanced protection in the presence of divalent cations (1987), Biochim. Biophys. Acta, 923, 109-115.
[McCune 1989] McCune, S.A.; Foe, L.G.; Kemp, R.G.; Jurin, R.R. Aurintricarboxylic acid is a potent inhibitor of phosphofructokinase (1989), Biochem. J., 259, 925-927.
[Kasten 1983] Kasten, T.P.; Naqui, D.; Kruep, D.; Dunaway, G.A. Purification of homogeneous rat phosphofructokinase isozymes with high specific activities (1983), Biochem. Biophys. Res. Commun., 111, 462-469.
[Khoja 1983] Khoja, S.M.; Beach, N.L.; Kellett, G.L. The isolation and characterization of phosphofructokinase from the epithelial cells of rat small intestine (1983), Biochem. J., 211, 373-379.
[Su 1992] Su, Y.; Storey, K.B. Phosphofructokinase from white muscle of the rainbow trout, Oncorhynchus mykiss: purification and properties (1992), Biochim. Biophys. Acta, 1160, 301-308.
[Krause 1990] Krause, U.; Wegener, G. 6-Phosphofructokinase from frog skeletal muscle: purification and properties (1990), Biochem. Soc. Trans., 18, 592-593.
[Brooks 1990] Brooks, S.P.J.; Storey, K.B. Phosphofructokinase from a vertebrate facultative anaerobe: effects of temperature and anoxia on the kinetic parameters of the purified enzyme from turtle white muscle (1990), Biochim. Biophys. Acta, 1037, 161-164.
[Brooks 1988] Brooks, S.P.J.; Storey, K.B. Purification of phosphofructokinase using transition-state analogue affinity chromatography (1988), J. Chromatogr., 455, 291-296.
[Beinhauer 1987] Beinhauer, I.; Klee, A.; Schmist, H.; Wegener, G.; Newsholme, E.A. Properties of 6-phosphofructokinase from insect flight muscle (1987), Biochem. Soc. Trans., 15, 378-379.
[Habison 1983] Habison, A.; Kubicek, C.P.; Röhr, M. Partial purification and regulatory properties of phosphofructokinase from Aspergillus niger (1983), Biochem. J., 209, 669-676.
[Massey 1975] Massey, T.; Deal, W.C. Phosphofructokinase from porcine liver and kidney and from other mammalian tissues (1975), Methods Enzymol., 42C, 99-110.
[Layzer 1975] Layzer, R.B. Phosphofructokinase from human erythrocytes (1975), Methods Enzymol., 42C, 110-115.
[Yaney 1995] Yaney, G.C.; Schultz, V.; Cunningham, B.A.; Dunaway, G.A.; Corkey, B.E.; Tornheim, K. Phosphofructokinase isozymes in pancreatic islets and clonal beta-cells (INS-1) (1995), Diabetes, 44, 1285-1289.
[Su 1995a] Su, J.Y.; Storey, K.B. Phosphofructokinase binding to myofibrils in fish muscle: influences of ionic strength and metabolite levels on enzyme complex formation (1995), Biochem. Mol. Biol. Int., 35, 781-791.
[Su 1995b] Su, J.Y.; Storey, K.B. Fish muscle phosphofructokinase: influences of protein concentration on enzyme kinetic behavior (1995), Int. J. Biochem. Cell Biol., 27, 1277-1283.
[Durante 1995] Durante, P.; Raleigh, X.; Gomez, M.E.; Campos, G.; Ryder, E. Isozyme analysis of human normal polymorphonuclear leukocyte phosphofructokinase (1995), Biochem. Biophys. Res. Commun., 216, 898-905.
[Ma 1996] Ma, Z.; Ramanadham, S.; Kempe, K.; Hu, Z.; Ladenson, J.; Turk, J. Characterization of expression of phosphofructokinase isoforms in isolated rat pancreatic islets and purified beta cells and cloning and expression of the rat phosphofructokinase-A isoform (1996), Biochim. Biophys. Acta, 1308, 151-163.
[Zhao 1996] Zhao, Z.; Pascalar, R.W.; Malencik, D.A.; Anderson, S.R. Rabbit liver phosphofructokinase: rapid purification and phosphorylation site identification (1996), Biochem. Biophys. Res. Commun., 222, 410-415.
[Sanchez-Martinez 1997] Sanchez-Martinez, C.; Aragon, J.J. Analysis of phosphofructokinase subunits and isozymes in ascites tumor cells and its original tissue, murine mammary gland (1997), FEBS Lett., 409, 86-90.
[Jagannatha Rao 1999] Jagannatha Rao, G.S.; Cook, P.F.; Harris, B.G. Kinetic characterization of a T-state of Ascaris suum phosphofructokinase with heterotropic negative cooperativity by ATP eliminated (1999), Arch. Biochem. Biophys., 365, 335-343.
[Van Praag 1999] Van Praag, E.; Zehavi, U.; Goren, R. Kinetic properties of ATP-dependent phosphofructokinase from grapefruit juice sacs: effect of TCA cycle intermediates (1999), Biochem. Mol. Biol. Int., 47, 749-756.
[Turner 2003] Turner, W.L.; Plaxton, W.C. Purification and characterization of pyrophosphate- and ATP-dependent phosphofructokinases from banana fruit (2003), Planta, 217, 113-121.
[Hagopian 1997] Hagopian, K.; Munday, M.R. The role of pyruvate dehydrogenase, phosphofructo-1-kinase and acetyl-CoA carboxylase in the regulation of fatty acid synthesis in the lactating rat mammary gland during the starved to re-fed transition (1997), Biochim. Biophys. Acta, 1336, 474-484.
[Nicolau 2000] Nicolau, J.; Souza, D.N.; Nunez-Burgos, G. Regulation of phosphofructokinase-1 on submandibular salivary glands of rats after isoproterenol administration (2000), Arch. Physiol. Biochem., 108, 437-443.
[Xie 2003] Xie, P.; Liu, M.L.; Gu, Y.P.; Lu, J.; Xu, X.; Zeng, W.M.; Song, H.P. Oestrogen improves glucose metabolism and insulin signal transduction in HepG2 cells (2003), Clin. Exp. Pharmacol. Physiol., 30, 643-648.
[Mesojednik 2005] Mesojednik, S.; Legisa, M. Posttranslational modification of 6-phosphofructo-1-kinase in Aspergillus niger (2005), Appl. Environ. Microbiol., 71, 1425-1432.
[Mlakar 2006] Mlakar, T.; Legisa, M. citrate inhibition-resistant form of 6-phosphofructo-1-kinase from Aspergillus niger (2006), Appl. Environ. Microbiol., 72, 4515-4521.
[Zancan 2007] Zancan, P.; Rosas, A.O.; Marcondes, M.C.; Marinho-Carvalho, M.M.; Sola-Penna, M. Clotrimazole inhibits and modulates heterologous association of the key glycolytic enzyme 6-phosphofructo-1-kinase (2007), Biochem. Pharmacol., 73, 1520-1527.
[Mediavilla 2007] Mediavilla, D.; Meton, I.; Baanante, I.V. Purification and kinetic properties of 6-phosphofructo-1-kinase from gilthead sea bream muscle (2007), Biochim. Biophys. Acta, 1770, 706-715.
[Seki 2006] Seki, Y.; Sato, K.; Kono, T.; Akiba, Y. Two types of phosphofructokinase-1 differentially regulate the glycolytic pathway in insulin-stimulated chicken skeletal muscle (2006), Comp. Biochem. Physiol. B, 143B, 344-350.
[Simpfendoerfer 2006] Simpfendoerfer, R.W.; Oelckers, K.B.; Lopez, D.A. Phosphofructokinase from muscle of the marine giant barnacle Austromegabalanus psittacus: Kinetic characterization and effect of in vitro phosphorylation (2006), Comp. Biochem. Physiol. C, 142C, 382-389.
[Winkler 2007] Winkler, C.; Delvos, B.; Martin, W.; Henze, K. Purification, microsequencing and cloning of spinach ATP-dependent phosphofructokinase link sequence and function for the plant enzyme (2007), FEBS J., 274, 429-438.
[Mustroph 2007] Mustroph, A.; Sonnewald, U.; Biemelt, S. Characterisation of the ATP-dependent phosphofructokinase gene family from Arabidopsis thaliana (2007), FEBS Lett., 581, 2401-2410.
[Zancan 2005a] Zancan, P.; Sola-Penna, M. Calcium influx: a possible role for insulin modulation of intracellular distribution and activity of 6-phosphofructo-1-kinase in human erythrocytes (2005), Mol. Genet. Metab., 86, 392-400.
[Zancan 2005b] Zancan, P.; Sola-Penna, M. Regulation of human erythrocyte metabolism by insulin: cellular distribution of 6-phosphofructo-1-kinase and its implication for red blood cell function (2005), Mol. Genet. Metab., 86, 401-411.
[Marinho-Carvalho 2006] Marinho-Carvalho, M.M.; Zancan, P.; Sola-Penna, M. Modulation of 6-phosphofructo-1-kinase oligomeric equilibrium by calmodulin: formation of active dimers (2006), Mol. Genet. Metab., 87, 253-261.
[Kamp 2007] Kamp, G.; Schmidt, H.; Stypa, H.; Feiden, S.; Mahling, C.; Wegener, G. Regulatory properties of 6-phosphofructokinase and control of glycolysis in boar spermatozoa (2007), Reproduction, 133, 29-40.
[Richard 2007] Richard, A.M.; Webb, D.L.; Goodman, J.M.; Schultz, V.; Flanagan, J.N.; Getty-Kaushik, L.; Deeney, J.T.; Yaney, G.C.; Dunaway, G.A.; Berggren, P.O.; Tornheim, K. Tissue-dependent loss of phosphofructokinase-M in mice with interrupted activity of the distal promoter: impairment in insulin secretion (2007), Am. J. Physiol. Endocrinol. Metab., 293, E794-E801.
[Russell 2008] Russell, P.; Williams, A.; Marquez, K.; Tahir, Z.; Hosseinian, B.; Lam, K. Some characteristics of rabbit muscle phosphofructokinase-1 inhibition by ascorbate (2008), J. Enzyme Inhib. Med. Chem., 23, 411-417.
[Marinho-Carvalho 2009] Marinho-Carvalho, M.M.; Costa-Mattos, P.V.; Spitz, G.A.; Zancan, P.; Sola-Penna, M. Calmodulin upregulates skeletal muscle 6-phosphofructo-1-kinase reversing the inhibitory effects of allosteric modulators (2009), Biochim. Biophys. Acta, 1794, 1175-1180.
[Nakamura 2010] Nakamura, N.; Mori, C.; Eddy, E.M. Molecular complex of three testis-specific isozymes associated with the mouse sperm fibrous sheath: Hexokinase 1 (HK1S), phosphofructokinase M (PFKMS), and glutathione-S-transferase, mu class, 5 (GSTM5) (2010), Biol. Reprod., 82, 504-515.
[Mediavilla 2008] Mediavilla, D.; Meton, I.; Baanante, I.V. Purification and kinetic characterization of 6-phosphofructo-1-kinase from the liver of gilthead sea bream (Sparus aurata) (2008), J. Biochem., 144, 235-244.
[Capuder 2009] Capuder, M.; Solar, T.; Bencina, M.; Legisa, M. Highly active, citrate inhibition resistant form of Aspergillus niger 6-phosphofructo-1-kinase encoded by a modified pfkA gene (2009), J. Biotechnol., 144, 51-57.
[Russell 2009] Russell, P.; Williams, A.; Marquez, K.; Hua, T.; Ehya, F.; Hardamon, C.; Tallman, T.; Valdez, P. Effect of ammonium, sodium, and potassium ions on rabbit muscle phosphofructokinase-1 and adenylate kinase activities (2009), J. Enzyme Inhib. Med. Chem., 24, 930-936.
[Garcia 2009] Garcia, M.; Pujol, A.; Ruzo, A.; Riu, E.; Ruberte, J.; Arbos, A.; Serafin, A.; Albella, B.; Feliu, J.E.; Bosch, F. Phosphofructo-1-kinase deficiency leads to a severe cardiac and hematological disorder in addition to skeletal muscle glycogenosis (2009), PLoS Genet., 5, e1000615.
[Brueser 2012a] Brueser, A.; Kirchberger, J.; Schoeneberg, T. Altered allosteric regulation of muscle 6-phosphofructokinase causes Tarui disease (2012), Biochem. Biophys. Res. Commun., 427, 133-137.
[Martinez-Costa 2012] Martinez-Costa, O.; Sanchez, V.; Lázaro, A.; Hernandez, E.; Tornheim, K.; Aragon, J. Distinct functional roles of the two terminal halves of eukaryotic phosphofructokinase (2012), Biochem. J., 445, 213-218.
[Walker 2012] Walker, L.R.; Simcock, D.C.; Pedley, K.C.; Simpson, H.V.; Brown, S. The kinetics and regulation of phosphofructokinase from Teladorsagia circumcincta (2012), Exp. Parasitol., 130, 348-353.
[Jenkins 2011] Jenkins, C.M.; Yang, J.; Sims, H.F.; Gross, R.W. Reversible high affinity inhibition of phosphofructokinase-1 by acyl-CoA: a mechanism integrating glycolytic flux with lipid metabolism (2011), J. Biol. Chem., 286, 11937-11950.
[Brueser 2012b] Brueser, A.; Kirchberger, J.; Kloos, M.; Straeter, N.; Schoeneberg, T. Functional linkage of adenine nucleotide binding sites in mammalian muscle 6-phosphofructokinase (2012), J. Biol. Chem., 287, 17546-17553.
[Russell 2010] Russell, P.; Williams, A.; Abbott, A.; Chadwick, J.; Ehya, F.; Flores, R.; Hardamon, C. Effect of lithium salts on lactate dehydrogenase, adenylate kinase, and 1-phosphofructokinase activities (2010), J. Enzyme Inhib. Med. Chem., 25, 551-556.
[Banaszak 2011] Banaszak, K.; Mechin, I.; Obmolova, G.; Oldham, M.; Chang, S.H.; Ruiz, T.; Radermacher, M.; Kopperschlaeger, G.; Rypniewski, W. The crystal structures of eukaryotic phosphofructokinases from bakers yeast and rabbit skeletal muscle (2011), J. Mol. Biol., 407, 284-297.
[Kloos 2014] Kloos, M.; Brüser, A.; Kirchberger, J.; Schöneberg, T.; Sträter, N. Crystallization and preliminary crystallographic analysis of human muscle phosphofructokinase, the main regulator of glycolysis (2014), Acta Crystallogr. Sect. F, 70, 578-582.
[Malina 2014] Malina, A.; Bryant, S.K.; Chang, S.H.; Waldrop, G.L.; Gilman, S.D. Capillary electrophoresis-based assay of phosphofructokinase-1 (2014), Anal. Biochem., 447, 1-5.
[Kloos 2015] Kloos, M.; Brueser, A.; Kirchberger, J.; Schoeneberg, T.; Straeter, N. Crystal structure of human platelet phosphofructokinase-1 locked in an activated conformation (2015), Biochem. J., 469, 421-432.
[Coelho 2013] Coelho, W.S.; Sola-Penna, M. Serotonin regulates 6-phosphofructo-1-kinase activity in a PLC-PKC-CaMK II- and Janus kinase-dependent signaling pathway (2013), Mol. Cell. Biochem., 372, 211-220.
[Webb 2015] Webb, B.A.; Forouhar, F.; Szu, F.E.; Seetharaman, J.; Tong, L.; Barber, D.L. Structures of human phosphofructokinase-1 and atomic basis of cancer-associated mutations (2015), Nature, 523, 111-114.
[Ismail 2017] Ismail, R.; Ul Hussain, M. The up regulation of phosphofructokinase1 (PFK1) protein during chemically induced hypoxia is mediated by the hypoxia-responsive internal ribosome entry site (IRES) element, present in its untranslated region (2017), Biochimie, 139, 38-45 .
[Bhise 2020] Bhise, S.; Rao, J.; Hegde, M.; Katyare, S. Type 2 diabetes differentially affects the substrate saturation kinetic attributes of erythrocyte hexokinase and phosphofructokinase (2020), FEBS Lett., 594, 240-250 .
[Kanai 2019a] Kanai, S.; Shimada, T.; Narita, T.; Okabayashi, K. Regulation of canine skeletal muscle phosphofructokinase-1 by adenine nucleotides (2019), Int. J. Appl. Res. Vet. Med., 17, 10-16 .
[Cardim Pires 2017] Cardim Pires, T.R.; Albanese, J.M.; Schwab, M.; Marette, A.; Carvalho, R.S.; Sola-Penna, M.; Zancan, P. Phosphofructokinase-P modulates P44/42 MAPK levels in HeLa Cells (2017), J. Cell. Biochem., 118, 1216-1226 .
[Kanai 2019b] Kanai, S.; Shimada, T.; Narita, T.; Okabayashi, K. Phosphofructokinase-1 and fructose bisphosphatase-1 in canine liver and kidney (2019), J. Vet. Med. Sci., 81, 1515-1521 .
[Kanai 2019c] Kanai, S.; Shimada, T.; Narita, T.; Okabayashi, K. Phosphofructokinase-1 subunit composition and activity in the skeletal muscle, liver, and brain of dogs (2019), J. Vet. Med. Sci., 81, 712-716 .
[Zhang 2016] Zhang, F.; Qian, X.; Qin, C.; Lin, Y.; Wu, H.; Chang, L.; Luo, C.; Zhu, D. Phosphofructokinase-1 negatively regulates neurogenesis from neural stem cells (2016), Neurosci. Bull., 32, 205-216 .